Organisms with evidence: Arabidopsis thaliana, Arabidopsis thaliana
Source: PlantCyc 17.0

Reactions in order:
1. 4-aminobutanoate + pyruvate <=> succinate semialdehyde + L-alanine (EC 2.6.1.96)
   enzyme: gamma aminobutyrate transaminase [Solanum lycopersicum], encoded by GABA-TP1; evidence: PMID 18713763. Note: A cDNA clone was isolated from Solanum lycopersicum fruits. The cDNA was recombinantly expressed in E.coli and found to share identity with GABA -TP, there are three isoforms of this gene. This GABA-TP1 is one of the isoforms. This enzyme catalyzes the conversion of 4-aminobutanoate to succinate semialdehyde.
   enzyme: 4-aminobutyrate:pyruvate transaminase [Arabidopsis thaliana], encoded by POP2 (AT3G22200); evidence: PMID 12859897. Note: Note: The information concerning this enzyme described below was determined using recombinant POP2 from Arabidopsis thaliana and using mutants from Arabidopsis thaliana and Arabidopsis thaliana. However, the sequence of the POP2 protein from Arabidopsis thaliana is almost exactly identical to the AT3G22200.1 protein sequence from Arabidopsis thaliana therefore it seems likely the the proteins will behave in the same manner. The cDNA encoding γ-aminobutyrate (GABA) transaminase was identified and partially characterized in Arabidopsis thaliana. The enzyme catalyzes the transamination of γ-aminobutyrate (GABA) to form succinic semialdehyde using pyruvate (and NOT α-ketoglutarate) as amino acid acceptor and this molecular function was confirmed by recombinant expression of the enzyme in E. coli. It could be demonstrated that the enzyme is also involved in pollen growth and guidance by regulating the GABA in vivo.
   enzyme: γ-aminobutyrate transaminase [Arabidopsis thaliana], encoded by POP2 (AT3G22200-LER); evidence: PMID 19264755. Note: Gamma-aminobutyrate transaminase (GABA-T) catalyzes the breakdown of 4-aminobutyrate (GABA) to succinate semialdehyde. The Arabidopsis thaliana γ-aminobutyrate transaminase, encoded by POP2, has a mitochondrial targeting signal and a pyridoxal-5-phosphate binding site. The recombinant protein was expressed in E.coli and found to use pyruvate but not 2-oxoglutarate as the amino group acceptor. A POP2 mutant accumulates GABA [PMID 12859897]. Further work with a purified recombinant enzyme showed that the enzyme can also utilize glyoxylate as the amino group acceptor. The POP2 transcript was present throughout the plant, but its expression was highest in roots and increased as a function of leaf development.
   enzyme: gamma aminobutyrate transaminase [Solanum lycopersicum], encoded by GABA-TP2; evidence: PMID 18713763. Note: A cDNA clone was isolated from Solanum lycopersicum fruits. The cDNA encoded an enzyme that shares homology with GABA -TP. In Solanum lycopersicum there are three isoforms of this enzyme. GABA -TP2 is one of the isoforms. This enzyme catalyzes the conversion of 4-aminobutanoate to succinate semialdehyde.
2. H+ + NADPH + succinate semialdehyde => NADP+ + 4-hydroxybutanoate (EC 1.1.1)
   enzyme: γ-hydroxybutyrate dehydrogenase [Arabidopsis thaliana], encoded by AtGHBDH; evidence: PMID 12882961. Note: The protein sequence contains a NADP-binding domain. The product of the enzyme, GHB, accumulates in Arabidopsis plants to high level under oxygen deficiency. Whilst the enzyme is not regulated at the transcriptional level, suggests the activity is either regulated by the supply of succinate semialdehyde, or the redox balance.
3. succinate semialdehyde + H2O + NAD+ => succinate + NADH + 2 H+ (EC 1.2.1.24)
   enzyme: succinic semialdehyde dehydrogenase [Arabidopsis thaliana], encoded by AT1G79440
   enzyme: succinate semialdehyde dehydrogenase [Solanum lycopersicum], encoded by SSR1; evidence: PMID 18713763. Note: A cDNA clone was isolated from fresh leaves of Solanum lycopersicum. The cDNA was recombinantly expresed in E.coli. The expressed protein shares identity with succinic semialdehyde reductase. The enzyme catalyzes the conversion of succinate semialdehyde to succinate using NAD+.
   follows step 1

Genes (6): GABA-TP1, POP2, GABA-TP2, AtGHBDH, AT1G79440, SSR1

This is the pathway 4-aminobutanoate degradation IV

Identifier: PWY-6473
Pathway class: 4-Aminobutanoate Degradation
Expected taxonomic range: Viridiplantae
References: PMID 18713763, 10529826, 15003233, 14624837, 12740438, 10517851, 15642352, 12627188, 17955994, 12859897

Summary:
General background: 4-aminobutyrate (syn. γ-aminobutyrate - GABA), a non-protein amino acid represents an important component of the free amino acid pool in plants [PMID 10529826]. It has been demonstrated that GABA is involved in many physiological incidents in plants such as stress protection, contribution to C:N balance, regulation of cytosolic pH, defense against pathogens, and a role of osmoregulation in the cell (for comprehensive review see [PMID 15003233]. In addition a new role has been attributed to GABA, the role of a signaling compound involved in plant glutamate regulation [PMID 14624837] [PMID 15003233]. About the pathway: The degradation of γ:-aminobutyrate (also referred to as GABA shunt) comprises basically three enzymatic steps, a decarboyxlation step from glutamate (compare L-glutamate degradation IV), a transamination step that converts GABA into succinic semialdehyde followed by a dehydrogenase that forms succinate. Succinate than may enter the TCA cycle II (plants and fungi) which is a central component of carbohydrate metabolism. The following enzyme, succinic semialdehyde dehydrogenase (SSADH) can catalyze the turnover of the semialdehyde to succinate either using NAD or NADP as cofactors. So far only the NAD-dependent succinic semialdehyde dehydrogenase has been identified and characterized in <Arabidopsis thaliana [PMID 12740438] [PMID 10517851]. Arabiodpsis mutants deficient in SSADH are characterized by the accumulation of reactive oxygen intermediates (ROI) that causes necrotic lesions and dwarfism. Moreover these plants accumulate γ-hydroxybutyrate a side product which may be the reason for observed aberrant phenotypes indicating a possible relationship between GABA shunt and the occurrence of ROI [PMID 15642352]. About This Pathway 4-aminobutanoate is a neurotransmitter inhibitor and is known to lower the blood pressure in humans [PMID 12627188]. The foods containing 4-aminobutanoate or GABA receives a lot of attention due to their known human health benefits. Wheat germ, wine and chocolate are some of the food products containing 4-aminobutanoate. Several plants synthesize GABA under stress conditions such as anaerobic conditions, low pH, low or high temperatures, darkness, and mechanical manipulation. GABA in plants provides protection against oxidative stress, and is also involved in pollen growth and development. Solanum lycopersicum plants have relatively higher levels of GABA [PMID 17955994], the molecular mechanism underlying GABA accumulation and catabolism is only now being revealed with several enzymes in this pathways being cloned and characterized [PMID 18713763]. It is currently assumed that the main GABA transaminase in plants utilizes pyruvate rather than 2-ketoglutarate. In Arabidopsis thaliana, only the POP2 gene, which encodes a pyruvate-dependent transminase (GABA-TP), have been isolated. In an in vitro study, recombinant Arabidopsis GABA-TP used pyruvate and glyoxylate but not 2;-ketoglutarate as an amine acceptor. The GABA contents in flowers of an Arabidopsis GABA-TP-disrupted mutant were 100-fold higher than those measured in wild-type plants [PMID 12859897]. Transaminase activity has also been studied in soybean seeds, rice roots, tobacco leaves, radish mature leaves, tomato leaves and potato tubers, and in all of these cases, pyruvate-dependent activities were 1.2-19 times higher than 2-ketoglutarate-dependent activities [PMID 16658005, 16663565]. The dehydrogenases studied from plants so far appear to prefer NAD [PMID 18713763].
